YAP1 (Yes-associated protein 1)
Signalling relations curated in SPIKE. Organism: Homo sapiens.

Upstream: MIR375 inhibits (-) YAP1. Luciferase activity assay [Newton 2010, PMID 20100814]
Upstream: ABL1 activates (+) YAP1 by phosphorylation [Bitomsky 2009, PMID 19788416] [Colicelli 2010, PMID 20841568] [Levy 2008, PMID 18280240]
Upstream: ATR regulates (effect not stated) YAP1 by phosphorylation. Stokes et al (Comb Lab) [Stokes 2007, PMID 18077418]
Upstream: ATM regulates (effect not stated) YAP1 by phosphorylation [Matsuoka 2007, PMID 17525332]
Upstream: PML activates (+) the regulation of YAP1 by SUMO ligases by physical interaction, acting on YAP1 [Lapi 2008, PMID 19111660]
Upstream: SUMO ligases activates (+) YAP1 by sumoylation [Lapi 2008, PMID 19111660]
Upstream: LATS1 activates (+) YAP1 by physical interaction [Hao 2008, PMID 18158288]
Downstream: YAP1 inhibits (-) the regulation of TP73 by ITCH by dephosphorylation, acting on ITCH [Bitomsky 2009, PMID 19788416]
Downstream: YAP1 activates (+) TP73 by physical interaction [Bitomsky 2009, PMID 19788416] [Matallanas 2007, PMID 17889669]
Interacts with: SMAD7 [PMID 12118366]; YWHAZ [PMID 15161933]; YWHAG (Y2H) [PMID 15324660, 17145710]; SMAD1 (IP) [PMID 19914168]; YWHAQ (IP) [PMID 12535517, 16713569]; TP63 [PMID 11278685]; TP53BP2 (IP) [PMID 16713569]; ABL1 (IP) [PMID 18280240]; NHERF1 [PMID 10562288]; TP73 [PMID 11278685]; NHERF2 [PMID 16166090]